Regulated entity: ZNF318
Type: protein
Organism: Homo sapiens
Identifier: Q5VUA4
Protein name: Zinc finger protein 318

Curated causal relations that act on it:
1. HDAC2 (Histone deacetylase 2) up-regulates the activity of ZNF318 by binding.
  Evidence (PMID 16469430; Homo sapiens, LNCaP cell): A central domain of TZF is required for repression of AR-mediated transactivation. The results revealed that HDAC2 was coimmunoprecipitated with TZF (Fig. 6A), These results indicate that AR, TZF and HDAC2 form a ternary complex during the repression of AR-mediated transactivation.